6-Demethylsterigmatocystin
KEGG compound C03683

[Properties]
  Formula: C17H10O6
  Exact mass: 310.0477
  Mol weight: 310.26

[Reactions]
  S-Adenosyl-L-methionine + 6-Demethylsterigmatocystin <=> S-Adenosyl-L-homocysteine + Sterigmatocystin (R03112, EC 2.1.1.109)
  Versicolorin A <=> 6-Demethylsterigmatocystin (R10481)

[Pathways]
  Aflatoxin biosynthesis (map00254)
  Metabolic pathways (map01100)
  Biosynthesis of secondary metabolites (map01110)

[Modules]
  Aflatoxin biosynthesis, malonyl-CoA => aflatoxin B1 (M00937)

[Classification]
  Lipids > PK  Polyketides > PK10 Aflatoxins and related substances

[Cross-references]
  PubChem: 6458
  ChEBI: 18236
  LIPIDMAPS: LMPK10000002
  J-GLOBAL: J75.542G
